MIR1322 (Homo sapiens): relations recorded in Comparative Toxicogenomics Database

MIR1322 is affected by benzo[a]pyrene [PMID 27901495]; beryllium sulfate [PMID 33197057].